# N-methylalanine dehydrogenase
EC 1.4.1.17
Class: Oxidoreductases > Acting on the CH-NH2 group of donors > With NAD+ or NADP+ as acceptor
Systematic name: N-methyl-L-alanine:NADP+ oxidoreductase (demethylating, deaminating)

Reaction
* N-methyl-L-alanine + H2O + NADP+ = pyruvate + methylamine + NADPH + H+

Reactions in KEGG
* N-Methyl-L-alanine + H2O + NADP+ <=> Pyruvate + Methylamine + NADPH + H+ (R01584)

Substrates
* N-methyl-L-alanine; H2O; NADP+

Products
* pyruvate; methylamine; NADPH; H+

History
* EC 1.4.1.17 created 1984

References
* Lin MC and Wagner C. Purification and characterization of N-methylalanine dehydrogenase. J Biol Chem 250:3746-51 (1975) PMID:236301
